EC 7.6.2.2: ABC-type xenobiotic transporter (BRENDA) (part 3 of 19)

Natural substrates and products (continued):
- ATP + H2O + daunorubicin/in -> ADP + phosphate + daunorubicin/out (fluorescent substrate of P-glycoprotein); Homo sapiens [Nabekura 2008b]
- ATP + H2O + dehydroepiandrosterone sulfate/in -> ADP + phosphate + dehydroepiandrosterone sulfate/out; Homo sapiens [Russel 2008]
- ATP + H2O + deoxycholylglycine/in -> ADP + phosphate + deoxycholylglycine/out; Homo sapiens [Russel 2008]
- ATP + H2O + dipyridamole/in -> ADP + phosphate + dipyridamole/out; Homo sapiens [Russel 2008]
- ATP + H2O + doxorubicin/in -> ADP + phosphate + doxorubicin/out; Homo sapiens, Mus musculus [Dong 2009, Patel 2009]
- ATP + H2O + edaravone glucuronide/in -> ADP + phosphate + edaravone glucuronide/out; Homo sapiens [Russel 2008]
- ATP + H2O + estrone-3-sulfate/in -> ADP + phosphate + estrone-3-sulfate/out; Homo sapiens [Grant 2008]
- ATP + H2O + fluconazole/in -> ADP + phosphate + fluconazole/out; Candida albicans [Prasad 2015]
- ATP + H2O + furosemide/in -> ADP + phosphate + furosemide/out; Homo sapiens [Russel 2008]
- ATP + H2O + GSH-conjugated 4-hydroxy-2-nonenal/in -> ADP + phosphate + GSH-conjugated 4-hydroxy-2-nonenal/out; Homo sapiens [Cole 2014]
- ATP + H2O + GSH-conjugated prostaglandin A2/in -> ADP + phosphate + GSH-conjugated prostaglandin A2/out; Homo sapiens [Cole 2014]
- ATP + H2O + hydrochlorothiazide/in -> ADP + phosphate + hydrochlorothiazide/out; Homo sapiens [Russel 2008]
- ATP + H2O + indomethacin/in -> ADP + phosphate + indomethacin/out; Homo sapiens [Russel 2008]
- ATP + H2O + latanoprost/in -> ADP + phosphate + latanoprost/out; Oryctolagus cuniculus [Karla 2009]
- ATP + H2O + leucovorin/in -> ADP + phosphate + leucovorin/out; Homo sapiens [Russel 2008]
- ATP + H2O + leukotriene B4/in -> ADP + phosphate + leukotriene B4/out (MRP4 only transports leukotriene B4 in the presence of glutathione); Homo sapiens [Russel 2008]
- ATP + H2O + leukotriene C4/in -> ADP + phosphate + leukotriene C4/out; Homo sapiens [Grant 2008, Cole 2014]
- ATP + H2O + leukotriene C4/in -> ADP + phosphate + leukotriene C4/out (glutathione is not required); Homo sapiens [Russel 2008]
- ATP + H2O + leukotriene C4/in -> ADP + phosphate + leukotriene C4/out (natural substrate of MRP1); Homo sapiens [Szentpetery 2004]
- ATP + H2O + leukotriene E4/in -> ADP + phosphate + leukotriene E4/out; Homo sapiens [Cole 2014]
- ATP + H2O + lysophosphatidylinositol/in -> ADP + phosphate + lysophosphatidylinositol/out; Homo sapiens [Cole 2014]
- ATP + H2O + methotrexate/in -> ADP + phosphate + methotrexate/out; Canis lupus familiaris, Homo sapiens [Lagas 2009, Russel 2008]
- ATP + H2O + MTS-rhodamine [side 1] -> ADP + phosphate + MTS-rhodamine [side 2] (the binding site in transmembrane segment 5 is F343C for rhodamine); Homo sapiens [Loo 2017]
- ATP + H2O + olmesartan/in -> ADP + phosphate + olmesartan/out; Homo sapiens [Russel 2008]
- ATP + H2O + p-methoxy-ethylamphetamine/in -> ADP + phosphate + p-methoxy-ethylamphetamine/out; Homo sapiens [Karla 2009]
- ATP + H2O + p-methoxy-ethylamphetamine/in -> ADP + phosphate + p-methoxy-ethylamphetamine/out (cell resistance against the drug substrate is diminished by ATP depletion and enzyme inhibition); Oryctolagus cuniculus [Karla 2009]
- ATP + H2O + paclitaxel/in -> ADP + phosphate + paclitaxel/out; Homo sapiens [Dong 2009]
- ATP + H2O + phosphatidylcholine/in -> ADP + phosphate + phosphatidylcholine/out; Rattus norvegicus [Zhang 2016]
- ATP + H2O + probenecid/in -> ADP + phosphate + probenecid/out; Homo sapiens [Russel 2008]
- ATP + H2O + prostaglandin A2/in -> ADP + phosphate + prostaglandin A2/out; Homo sapiens [Cole 2014]
- ATP + H2O + prostaglandin E1/in -> ADP + phosphate + prostaglandin E1/out; Homo sapiens [Russel 2008]
- ATP + H2O + prostaglandin E2/in -> ADP + phosphate + prostaglandin E2/out; Homo sapiens [Russel 2008]
- ATP + H2O + prostaglandin F2alpha/in -> ADP + phosphate + prostaglandin F2alpha/out; Homo sapiens [Russel 2008]
- ATP + H2O + rhodamine 123/in -> ADP + phosphate + rhodamine 123/out; Homo sapiens [El-Readi 2010]
- ATP + H2O + rhodamine 123/in -> ADP + phosphate + rhodamine 123/out (the enzyme plays an important role in drug resistance); Homo sapiens [Wang 2006]
- ATP + H2O + sphingosine-1-phosphate/in -> ADP + phosphate + sphingosine-1-phosphate/out; Homo sapiens [Cole 2014]
- ATP + H2O + tariquidar [side 1] -> ADP + phosphate + tariquidar [side 2]; Homo sapiens [Loo 2017]
- ATP + H2O + taurocholate/in -> ADP + phosphate + taurocholate/out; Homo sapiens [Russel 2008]
- ATP + H2O + tenofovir/in -> ADP + phosphate + tenofovir/out; Homo sapiens [Russel 2008]
- ATP + H2O + thromboxane B2/in -> ADP + phosphate + thromboxane B2/out; Homo sapiens [Russel 2008]
- ATP + H2O + topotecan/in -> ADP + phosphate + topotecan/out; Homo sapiens [Russel 2008]
- ATP + H2O + urate/in -> ADP + phosphate + urate/out (MRP4 is the first secretory transporter identified in the bidirectional renal handling of urate and could be a potential drug target in the treatment of hyperuricaemia, regulation, overview); Homo sapiens [Russel 2008]
- ATP + H2O + ursodeoxycholylglycine/in -> ADP + phosphate + ursodeoxycholylglycine/out; Homo sapiens [Russel 2008]
- ATP + H2O + ursodeoxycholyltaurine/in -> ADP + phosphate + ursodeoxycholyltaurine/out; Homo sapiens [Russel 2008]
- ATP + H2O + verapamil [side 1] -> ADP + phosphate + verapamil [side 2] (the binding site in transmembrane segment 5 is I306C for verapamil); Homo sapiens [Loo 2017]
- ATP + H2O + verapamil/in -> ADP + phosphate + verapamil/out; Homo sapiens [Cole 2014]
- ATP + H2O + xenobiotic/in -> ADP + phosphate + xenobiotic/out; Bacillus subtilis, Homo sapiens, Candida albicans, Drosophila melanogaster, Rattus norvegicus, Canis lupus familiaris, Mus musculus, Macaca fascicularis, Oryctolagus cuniculus, [Candida] glabrata, Candida albicans CCM8320, [Candida] glabrata CCM8270, Saccharomyces cerevisiae, Sulfolobus acidocaldarius, Sulfolobus acidocaldarius MR31 [Orelle 2008, Crowley 2009, Rai 2008, Szeri 2009, Wesolowska 2009, Arias 2009, Lagas 2009, Cui 2009, Yasunaga 2008, Nabekura 2008b, Jimenez-Alonso 2008, Gannon 2009, Karla 2009, Yang 2008, Conseil 2009, van de Wetering 2009, Kolaczkowski 2010, Ali 2009, Golin 2015, Swartz 2014, Yang 2015, Ebert 2012]
- ATP + H2O + xenobiotic/in -> ADP + phosphate + xenobiotic/out (ATP-driven pumping of a variety of drugs out of cells, multidrug resistance, hydrophobic model of drug transport by P-glycoprotein); Homo sapiens [Omote 2002]
- ATP + H2O + xenobiotic/in -> ADP + phosphate + xenobiotic/out (MDR1, multiple drug resistance, ABC transporter, which acts as ATP-driven pump that removes xenobiotics from the interior of cells); Homo sapiens [Wang 2001]
- ATP + H2O + xenobiotic/in -> ADP + phosphate + xenobiotic/out (MRP1 transports a wide range of natural product drugs and structurally diverse conjugated and unconjugated organic anions. Its closest relative is MRP3. MRP1 transports GSH and GSH conjugates and displays GSH-stimulated transport of a number of unconjugated and conjugated compounds. In contrast, MRP3 does not transport GSH and is a poor transporter of GSH conjugates); Homo sapiens [Grant 2008]
- ATP + H2O + xenobiotic/in -> ADP + phosphate + xenobiotic/out (MRP4 limits brain entry and promotes renal excretion of drugs. In addition to its role in the body distribution and renal excretion of a wide variety of antiviral, cytostatic, antibiotic and cardiovascular drugs, MRP4/ABCC4 has the ability to transport molecules involved in cellular signalling. These molecules include cyclic nucleotides, eicosanoids, urate and conjugated steroids. The unique structure, regulation and dual localisation of MRP4 in polarised cells could be connected with a key function in cellular protection and extracellular signalling pathways, overview); Homo sapiens [Russel 2008]
- ATP + H2O + xenobiotic/in -> ADP + phosphate + xenobiotic/out (P-glycoprotein belongs to the family of ATP-binding cassette proteins which hydrolyze ATP to catalyse the translocation of their substrates through membranes); Homo sapiens [Becker 2009]
- ATP + H2O + xenobiotic/in -> ADP + phosphate + xenobiotic/out (P-glycoprotein is a membrane ATP-driven drug exporter, Pgp actively extrudes a spectrum of hydrophobic xenobiotics, including a number of anticancer drugs); Homo sapiens [Fong 2008]
- ATP + H2O + xenobiotic/in -> ADP + phosphate + xenobiotic/out (P-gp 170 has two potentially interesting regions for drugs interfering with its efflux function, namely the oligosaccharides on the first extracellular loop with unknown function and the two intracellular ATP-binding regions providing the energy for drug efflux function. P-gp is a polytopic plasma membrane protein whose overexpression causes multidrug resistance, MDR, responsible for the failure of cancer chemotherapy); Homo sapiens [Molnar 2009]
- ATP + H2O + xenobiotic/in -> ADP + phosphate + xenobiotic/out (SMDR2 is an ATP-dependent efflux pump involved in transport of toxins and xenobiotics from cells); Schistosoma mansoni [Messerli 2009]
- ATP + H2O + xenobiotic/in -> ADP + phosphate + xenobiotic/out (expression at the tumor cell surface of P-glycoprotein, which functions as an ATP-powered multidrug efflux pump, is involved in multidrug resistance. It also shows lipid flippase activity); Cricetulus griseus [Eckford 2008]
- ATP + H2O + xenobiotic/in -> ADP + phosphate + xenobiotic/out (importance of Candida drug resistance protein Cdr1p of pathogenic Candida albicans in azole resistance); Candida albicans [Puri 2009]
- ATP + H2O + xenobiotic/in -> ADP + phosphate + xenobiotic/out (in the brain, MRP4 limits the entry of drugs and is involved in nociception, probably as a result of reduced plasma prostaglandins. In the kidney, MRP4 mediates the active tubular secretion of diuretics, antiviral nucleosides and cephalosporins. In the liver, MRP4 mediates the efflux of bile acid to the blood, and knockout mice are more sensitive to cholestatic-induced liver injury. MRP4 protects bone marrow cells and the gastrointestinal tract against cytotoxic drugs and appears to be involved in secretory diarrhoea via coupling with CFTR); Mus musculus [Russel 2008]
- ATP + H2O + xenobiotic/in -> ADP + phosphate + xenobiotic/out (multidrug resistance protein MDR1, i.e. P-glycoprotein or ABCB1, is an ATP-dependent efflux pump for various cytotoxic agents, and is implicated in the resistance of human tumors to chemotherapeutic drugs); Homo sapiens [Kodan 2009]
- ATP + H2O + xenobiotic/in -> ADP + phosphate + xenobiotic/out (multidrug resistance, the major physiological role is the protection of cells and tissues against xenobiotics, relevance of MRP1 and MRP3 proteins in chemoresistance of cancer and in drug metabolism and toxicity); Homo sapiens [Bodo 2003]
- ATP + H2O + xenobiotic/in -> ADP + phosphate + xenobiotic/out (the ATP-binding cassette multidrug resistance protein 1 mediates ATP-dependent cellular efflux of drugs and organic anions); Homo sapiens [Letourneau 2008]
- ATP + H2O + xenobiotic/in -> ADP + phosphate + xenobiotic/out (the P-glycoprotein mediates multidrug resistance, which can be overcome by enzyme inhibition and ATP depletion allowing drug containing nanoparticles to target both drug and biological mechanisms); Homo sapiens [Dong 2009]
- ATP + H2O + xenobiotic/in -> ADP + phosphate + xenobiotic/out (the enzyme increases the resistance level of cells against drugs, overview); Homo sapiens [Hopper-Borge 2009]
- ATP + H2O + xenobiotic[side 1] -> ADP + phosphate + xenobiotic[side 2]; Enterococcus faecalis, Enterococcus faecalis 4205, Homo sapiens, Bos taurus, Mus musculus, Staphylococcus aureus, Bacillus subtilis, Pseudomonas aeruginosa, Salmonella enterica, Escherichia coli, Clonorchis sinensis, Rattus norvegicus [Huerlimann 2016, Revalde 2015, Horsey 2016, Clay 2015, Chen 2016, Johnson 2017, Johnson 2018, Murakami 2017, Beretta 2017, Pan 2016, Esser 2017, Shaheen 2017, Enright 2018, Taylor 2017, Dai 2017a, Tocchetti 2016]

Substrates and products:
- ATPase activity associated with P-glycoprotein is characterized by three drug-dependent phases: basal without drug, drug-activated, and drug-inhibited, the basal ATPase activity is not a consequence of transport of an endogenous lipid or other substrate, but rather an intrinsic mechanistic property of enzyme; Homo sapiens [Al-Shawi 2003]
- LmrA and the lipid transporter MsbA in Escherichia coli have overlapping specificities for Lipid A and chemotherapeutic and cytotoxic drugs; Lactococcus lactis, Lactococcus lactis NZ9000 [Reuter 2003]
- MRP7 has a broad resistance profile for natural products, no transport activity with nontaxane antimicrotubule agents; Homo sapiens [Hopper-Borge 2009]
- P-glycoprotein seems to prefer amphipathic cationic compounds, and MRP1 anionic compounds; Homo sapiens [Nabekura 2008b]
- P-gp possesses a linker region of about 75 amino acids that connects two homologous halves, each of which contain a transmembrane domain followed by a nucleotide-binding domain. The linker region regulates the inherent substrate specificity of P-gp; Homo sapiens [Sato 2009]
- Pgp transport studies across recombinant MDCK-MDR1 monolayers, overview; Homo sapiens [Gannon 2009]
- Tyr440, naturally occuring in wild-type MRP3 and recombinantly in MRP1 mutants, makes a major contribution to recognition of GSH and the GSH moiety of conjugates such as LTC4; Homo sapiens [Grant 2008]
- benzbromarone and MK571 may be potential transported substrates for MRP3; Homo sapiens [Bodo 2003]
- enzyme molecular modeling, overview; Homo sapiens [Wesolowska 2009]
- ligand binding structure analysis using the three-dimensional structure modelling, overview; Homo sapiens [Becker 2009]
- n-dodecyl-beta-D-maltoside is no substrate for the enzyme, and the presence of n-dodecyl-beta-D-maltoside does not alter the locations of drug-binding sites, e.g. for tariquidar. The enzyme shows drug-stimulated ATPase activity; Homo sapiens [Loo 2017]
- no hydrolysis of 5-adenylyl imidodiphosphate, study of YvcC interaction with different drugs; Bacillus subtilis [Steinfels 2004]
- no substrate: loratidine; Mus musculus, Homo sapiens [Feng 2008]
- not: desloratadine; Homo sapiens [Wang 2001]
- substrate comparison between fish P-glycoprotein and human P-glycoprotein, identification of five compounds that specifically interact only with fish P-glycoprotein, while seven compounds exhibit specific interaction only with human P-glycoprotein. Sixteen tested compounds show interaction with both proteins, and there is significant correlation in the interaction potency between fish and human P-glycoprotein for those compounds that interact with both proteins; Poeciliopsis lucida [Zaja 2011]
- subunit DrrA of DrrAB hydrolyzes ATP, and the energy is transduced to carrier DrrB resulting in export of drugs; Streptomyces peucetius [Rahman 2018]
- tested compounds exhibiting similar influx as efflux induce different ATPase activity profiles in cells and inside-out vesicles. Their concentration is significantly lower in the cytosolic leaflet of cells than in the cytosolic leaflet of inside-out membrane vesicles, indicating that P-glycoprotein can cope with passive influx. P-glycoprotein thus transports all compounds tested at a rate proportional to ATP hydrolysis. However, it prevents substrate entry into the cytosol only if passive influx of substrates across the lipid bilayer is in a similar range as active efflux; Homo sapiens [Nervi 2010]
- the P-glycoprotein contains two distinct sites for drug binding and transport, these sites interact in a positively cooperative manner; Cricetulus griseus [Shapiro 1997]
- the enzyme could cleave phosphoester bonds effectively from a broad range of substrates such as ATP, AMP, p-nitrophenylphosphate and beta-glycerophosphate; Helicoverpa armigera [Aurade 2010]
- the enzyme functions as cotransporter of glutathione and natural product toxins; Mus musculus [Rappa 1997]
- the enzyme operates in an alternating sites mechanism, that is when one catalytic site enters the transition state, the other is unable to do so; Homo sapiens [Sharom 1999]
- the fly enzyme exhibits a unique high level basal ATPase activity that is inhibited by the transported substrates, and it is capable of transporting several human MRP substrates like beta-estradiol 17-beta-D-glucuronide, leukotriene C4, calcein, fluo3 and carboxydichlorofluorescein; Drosophila melanogaster [Szeri 2009]
- 2,4-dinitrophenyl S-glutathione/in + ATP + H2O -> 2,4-dinitrophenyl S-glutathione/out + ADP + H2O; Homo sapiens [Zeng 2000]
- 3,6-bis(dimethylamino)-9-phenyl-selenoxanthylium bromide/in + ATP + H2O -> 3,6-bis(dimethylamino)-9-phenyl-selenoxanthylium bromide/out + ADP + phosphate; Mus musculus [Tombline 2008]
- 3alpha-sulfatolithocholyltaurine/in + ATP + H2O -> 3alpha-sulfatolithocholyltaurine/out + ADP + phosphate; Rattus norvegicus [Keppler 1997]
- 6-mercaptopurine/in + ATP + H2O -> 6-mercaptopurine/out + ADP + phosphate; Homo sapiens [Wijnholds 2000]
- 8-aza-ATP + H2O + 2'-(4-ethoxyphenyl)-5-(4-methyl-1-piperazinyl)-2,5'-bis-1H-benzimidazole/in -> 8-aza-ADP + phosphate + 2'-(4-ethoxyphenyl)-5-(4-methyl-1-piperazinyl)-2,5'-bis-1H-benzimidazole/out (8-aza-ATP is a fairly good substrate of BmrA); Bacillus subtilis [Orelle 2003]
- 8-azido-ATP + H2O + xenobiotic/in -> 8-azido-ADP + phosphate + xenobiotic/out; Homo sapiens [Conseil 2009]
- 8-azido-ATP + H2O -> ? + phosphate; Cricetulus griseus [Siarheyeva 2010]
- 9-(2-phosphonylmethoxyethyl)adenine/in + ATP + H2O -> 9-(2-phosphonylmethoxyethyl)adenine/out + ADP + phosphate; Homo sapiens [Wijnholds 2000]
- aflatoxin B1-epoxide-GSH conjugate/in + ATP + H2O -> aflatoxin B1-epoxide-GSH conjugate/out + ADP + phosphate; Homo sapiens [Loe 1997]
- aflatoxin B1/in + ATP + H2O -> aflatoxin B1/out + ADP + phosphate; Homo sapiens [Cole 1998, Loe 1997]

References:
[Sharom 1999] Sharom, F.J.; Liu, R.; Romsicki, Y.; Lu, P. Insight into the structure and substrate interactions of the P-glycoprotein multidrug transporter from spectroscopic studies (1999), Biochim. Biophys. Acta, 1461, 327-345.
[Cole 1998] Cole, S.P.C.; Deeley, R.G. Multidrug resistance mediated by the ATP-binding cassette transporter protein MRP (1998), Bioessays, 20, 931-940.
[Keppler 1997] Keppler, D.; König, J.; Buchler, M. The canalicular multidrug resistance protein, cMRP/MRP2, a novel conjugate export pump expressed in the apical membrane of hepatocytes (1997), Adv. Enzyme Regul., 37, 321-333.
[Shapiro 1997] Shapiro, A.B.; Ling, V. Positively cooperative sites for drug transport by P-glycoprotein with distinct specificities (1997), Eur. J. Biochem., 250, 130-137.
[Zeng 2000] Zeng, H.; Liu, G.; Rea, P.A.; Kruh, G.D. Transport of amphipathic anions by human multidrug resistance protein 3 (2000), Cancer Res., 60, 4779-4784.
[Wijnholds 2000] Wijnholds, J.; Mol, C.A.A.M.; van Deemter, L.; de Haas, M.; Scheffer, G.L.; Baas, F.; Beijnen, J.H.; Scheper, R.J.; Hatse, S.; de Clercq, E.; Balzarini, J.; Borst, P. Multidrug-resistance protein 5 is a multispecific organic anion transporter able to transport nucleotide analogs (2000), Proc. Natl. Acad. Sci. USA, 97, 7476-7481.
[Rappa 1997] Rappa, G.; Lorico, A.; Flavell, R.A.; Sartorelli, A.C. Evidence that the multidrug resistance protein (MRP) functions as a Co-transporter of glutathione and natural product toxins (1997), Cancer Res., 57, 5232-5237.
[Loe 1997] Loe, D.W.; Stewart, R.K.; Massey, T.E.; Deeley, R.G.; Cole, S.P.C. ATP-dependent transport of aflatoxin B1 and its glutathione conjugate by the product of the multidrug resistance protein (MRP) gene (1997), Mol. Pharmacol., 51, 1034-1041.
[Szentpetery 2004] Szentpetery, Z.; Sarkadi, B.; Bakos, E.; Varadi, A. Functional studies on the MRP1 multidrug transporter: characterization of ABC-signature mutant variants (2004), Anticancer Res., 24, 449-456.
[Steinfels 2004] Steinfels, E.; Orelle, C.; Fantino, J.R.; Dalmas, O.; Rigaud, J.L.; Denizot, F.; Di Pietro, A.; Jault, J.M. Characterization of YvcC (BmrA), a multidrug ABC transporter constitutively expressed in Bacillus subtilis (2004), Biochemistry, 43, 7491-7502.
[Wang 2001] Wang, E.J.; Casciano, C.N.; Clement, R.P.; Johnson, W.W. Evaluation of the interaction of loratadine and desloratadine with P-glycoprotein (2001), Drug Metab. Dispos., 29, 1080-1083.
[Omote 2002] Omote, H.; Al-Shawi, M.K. A novel electron paramagnetic resonance approach to determine the mechanism of drug transport by P-glycoprotein (2002), J. Biol. Chem., 277, 45688-45694.
[Reuter 2003] Reuter, G.; Janvilisri, T.; Venter, H.; Shahi, S.; Balakrishnan, L.; van Veen, H.W. The ATP binding cassette multidrug transporter LmrA and lipid transporter MsbA have overlapping substrate specificities (2003), J. Biol. Chem., 278, 35193-35198.
[Orelle 2003] Orelle, C.; Dalmas, O.; Gros, P.; Di Pietro, A.; Jault, J.M. The conserved glutamate residue adjacent to the Walker-B motif is the catalytic base for ATP hydrolysis in the ATP-binding cassette transporter BmrA (2003), J. Biol. Chem., 278, 47002-47008.
[Al-Shawi 2003] Al-Shawi, M.K.; Polar, M.K.; Omote, H.; Figler, R.A. Transition state analysis of the coupling of drug transport to ATP hydrolysis by P-glycoprotein (2003), J. Biol. Chem., 278, 52629-52640.
[Bodo 2003] Bodo, A.; Bakos, E.; Szeri, F.; Varadi, A.; Sarkadi, B. The role of multidrug transporters in drug availability, metabolism and toxicity (2003), Toxicol. Lett., 140-141, 133-143.
[Wang 2006] Wang, Y.; Hao, D.; Stein, W.D.; Yang, L. A kinetic study of rhodamine123 pumping by P-glycoprotein (2006), Biochim. Biophys. Acta, 1758, 1671-1676.
[Tombline 2008] Tombline, G.; Holt, J.J.; Gannon, M.K.; Donnelly, D.J.; Wetzel, B.; Sawada, G.A.; Raub, T.J.; Detty, M.R. ATP occlusion by P-glycoprotein as a surrogate measure for drug coupling (2008), Biochemistry, 47, 3294-3307.
[Feng 2008] Feng, B.; Mills, J.B.; Davidson, R.E.; Mireles, R.J.; Janiszewski, J.S.; Troutman, M.D.; de Morais, S.M. In vitro P-glycoprotein assays to predict the in vivo interactions of P-glycoprotein with drugs in the central nervous system (2008), Drug Metab. Dispos., 36, 268-275.
[Molnar 2009] Molnar, J.; Kars, M.D.; Guenduez, U.; Engi, H.; Schumacher, U.; Van Damme, E.J.; Peumans, W.J.; Makovitzky, J.; Gyemant, N.; Molnar, P. Interaction of tomato lectin with ABC transporter in cancer cells: Glycosylation confers functional conformation of P-gp (2009), Acta Histochem., 111, 329-333.
[Letourneau 2008] Letourneau, I.J.; Nakajima, A.; Deeley, R.G.; Cole, S.P. Role of proline 1150 in functional interactions between the membrane spanning domains and nucleotide binding domains of the MRP1 (ABCC1) transporter (2008), Biochem. Pharmacol., 75, 1659-1669.
[Eckford 2008] Eckford, P.D.; Sharom, F.J. Interaction of the P-glycoprotein multidrug efflux pump with cholesterol: effects on ATPase activity, drug binding and transport (2008), Biochemistry, 47, 13686-13698.
[Orelle 2008] Orelle, C.; Gubellini, F.; Durand, A.; Marco, S.; Levy, D.; Gros, P.; Di Pietro, A.; Jault, J.M. Conformational change induced by ATP binding in the multidrug ATP-binding cassette transporter BmrA (2008), Biochemistry, 47, 2404-2412.
[Crowley 2009] Crowley, E.; OMara, M.L.; Reynolds, C.; Tieleman, D.P.; Storm, J.; Kerr, I.D.; Callaghan, R. Transmembrane helix 12 modulates progression of the ATP catalytic cycle in ABCB1 (2009), Biochemistry, 48, 6249-6254.
[Rai 2008] Rai, V.; Gaur, M.; Kumar, A.; Shukla, S.; Komath, S.S.; Prasad, R. A novel catalytic mechanism for ATP hydrolysis employed by the N-terminal nucleotide-binding domain of Cdr1p, a multidrug ABC transporter of Candida albicans (2008), Biochim. Biophys. Acta, 1778, 2143-2153.
[Puri 2009] Puri, N.; Gaur, M.; Sharma, M.; Shukla, S.; Ambudkar, S.V.; Prasad, R. The amino acid residues of transmembrane helix 5 of multidrug resistance protein CaCdr1p of Candida albicans are involved in substrate specificity and drug transport (2009), Biochim. Biophys. Acta, 1788, 1752-1761.
[Szeri 2009] Szeri, F.; Ilias, A.; Pomozi, V.; Robinow, S.; Bakos, E.; Varadi, A. The high turnover Drosophila multidrug resistance-associated protein shares the biochemical features of its human orthologues (2009), Biochim. Biophys. Acta, 1788, 402-409.
[Fong 2008] Fong, W.F.; Shen, X.L.; Globisch, C.; Wiese, M.; Chen, G.Y.; Zhu, G.Y.; Yu, Z.L.; Tse, A.K.; Hu, Y.J. Methoxylation of 3,4-aromatic side chains improves P-glycoprotein inhibitory and multidrug resistance reversal activities of 7,8-pyranocoumarin against cancer cells (2008), Bioorg. Med. Chem., 16, 3694-3703.
[Becker 2009] Becker, J.P.; Depret, G.; Van Bambeke, F.; Tulkens, P.M.; Prevost, M. Molecular models of human P-glycoprotein in two different catalytic states (2009), BMC Struct. Biol., 9, 3.
[Hopper-Borge 2009] Hopper-Borge, E.; Xu, X.; Shen, T.; Shi, Z.; Chen, Z.S.; Kruh, G.D. Human multidrug resistance protein 7 (ABCC10) is a resistance factor for nucleoside analogues and epothilone B (2009), Cancer Res., 69, 178-184.
[Dong 2009] Dong, X.; Mattingly, C.A.; Tseng, M.T.; Cho, M.J.; Liu, Y.; Adams, V.R.; Mumper, R.J. Doxorubicin and paclitaxel-loaded lipid-based nanoparticles overcome multidrug resistance by inhibiting P-glycoprotein and depleting ATP (2009), Cancer Res., 69, 3918-3926.
[Wesolowska 2009] Wesolowska, O.; Hendrich, A.B.; Laniapietrzak, B.; Wisniewski, J.; Molnar, J.; Ocsovszki, I.; Michalak, K. Perturbation of the lipid phase of a membrane is not involved in the modulation of MRP1 transport activity by flavonoids (2009), Cell. Mol. Biol. Lett., 14, 199-221.
[Grant 2008] Grant, C.E.; Gao, M.; DeGorter, M.K.; Cole, S.P.; Deeley, R.G. Structural determinants of substrate specificity differences between human multidrug resistance protein (MRP) 1 (ABCC1) and MRP3 (ABCC3) (2008), Drug Metab. Dispos., 36, 2571-2581.
[Arias 2009] Arias, A.; Villanueva, S.S.; Ruiz, M.L.; Luquita, M.G.; Veggi, L.M.; Pellegrino, J.M.; Vore, M.; Catania, V.A.; Mottino, A.D. Regulation of expression and activity of rat intestinal multidrug resistance-associated protein 2 by cholestatic estrogens (2009), Drug Metab. Dispos., 37, 1277-1285.
[Lagas 2009] Lagas, J.S.; van der Kruijssen, C.M.; van de Wetering, K.; Beijnen, J.H.; Schinkel, A.H. Transport of diclofenac by breast cancer resistance protein (ABCG2) and stimulation of multidrug resistance protein 2 (ABCC2)-mediated drug transport by diclofenac and benzbromarone (2009), Drug Metab. Dispos., 37, 129-136.
[Cui 2009] Cui, Y.J.; Cheng, X.; Weaver, Y.M.; Klaassen, C.D. Tissue distribution, gender-divergent expression, ontogeny, and chemical induction of multidrug resistance transporter genes (Mdr1a, Mdr1b, Mdr2) in mice (2009), Drug Metab. Dispos., 37, 203-210.
[Yasunaga 2008] Yasunaga, M.; Takemura, M.; Fujita, K.; Yabuuchi, H.; Wada, M.; Eur. J. Pharm. Sci. 35, 326-334 (2008) Molecular cloning and functional characterization of cynomolgus monkey multidrug resistance-associated protein 2 (MRP2)
[Nabekura 2008b] Nabekura, T.; Yamaki, T.; Kitagawa, S. Effects of chemopreventive citrus phytochemicals on human P-glycoprotein and multidrug resistance protein 1 (2008), Eur. J. Pharmacol., 600, 45-49.
[Jimenez-Alonso 2008] Jimenez-Alonso, S.; Perez-Lomas, A.L.; Estevez-Braun, A.; Munoz Martinez, F.; Chavez Orellana, H.; Ravelo, A.G.; Gamarro, F.; Castanys, S.; Lopez, M. Bis-pyranobenzoquinones as a new family of reversal agents of the multidrug resistance phenotype mediated by P-glycoprotein in mammalian cells and the protozoan parasite Leishmania (2008), J. Med. Chem., 51, 7132-7143.
[Gannon 2009] Gannon, M.K.; Holt, J.J.; Bennett, S.M.; Wetzel, B.R.; Loo, T.W.; Bartlett, M.C.; Clarke, D.M.; Sawada, G.A.; Higgins, J.W.; Tombline, G.; Raub, T.J.; Detty, M.R. Rhodamine inhibitors of P-glycoprotein: an amide/thioamide switch for ATPase activity (2009), J. Med. Chem., 52, 3328-3341.
[Karla 2009] Karla, P.K.; Quinn, T.L.; Herndon, B.L.; Thomas, P.; Pal, D.; Mitra, A. Expression of multidrug resistance associated protein 5 (MRP5) on cornea and its role in drug efflux (2009), J. Ocul. Pharmacol. Ther., 25, 121-132.
[Yang 2008] Yang, Z.; Wu, D.; Bui, T.; Ho, R.J. A novel human multidrug resistance gene MDR1 variant G571A (G191R) modulates cancer drug resistance and efflux transport (2008), J. Pharmacol. Exp. Ther., 327, 474-481.
[Messerli 2009] Messerli, S.M.; Kasinathan, R.S.; Morgan, W.; Spranger, S.; Greenberg, R.M. Schistosoma mansoni P-glycoprotein levels increase in response to praziquantel exposure and correlate with reduced praziquantel susceptibility (2009), Mol. Biochem. Parasitol., 167, 54-59.
[Conseil 2009] Conseil, G.; Rothnie, A.J.; Deeley, R.G.; Cole, S.P. Multiple roles of charged amino acids in cytoplasmic loop 7 for expression and function of the multidrug and organic anion transporter MRP1 (ABCC1) (2009), Mol. Pharmacol., 75, 397-406.
[van de Wetering 2009] van de Wetering, K.; Burkon, A.; Feddema, W.; Bot, A.; de Jonge, H.; Somoza, V.; Borst, P. Intestinal breast cancer resistance protein (BCRP)/Bcrp1 and multidrug resistance protein 3 (MRP3)/Mrp3 are involved in the pharmacokinetics of resveratrol (2009), Mol. Pharmacol., 75, 876-885.
[Kolaczkowski 2010] Kolaczkowski, M.; Kolaczkowska, A.; Sroda, K.; Ramalhete, C.; Michalak, K.; Mulhovo, S.; Ferreira, M.J. Substrates and modulators of the multidrug transporter Cdr1p of Candida albicans in antifungal extracts of medicinal plants (2010), Mycoses, 53, 305-310.
[Kodan 2009] Kodan, A.; Shibata, H.; Matsumoto, T.; Terakado, K.; Sakiyama, K.; Matsuo, M.; Ueda, K.; Kato, H. Improved expression and purification of human multidrug resistance protein MDR1 from baculovirus-infected insect cells (2009), Protein Expr. Purif., 66, 7-14.
[Russel 2008] Russel, F.G.; Koenderink, J.B.; Masereeuw, R. Multidrug resistance protein 4 (MRP4/ABCC4): a versatile efflux transporter for drugs and signalling molecules (2008), Trends Pharmacol. Sci., 29, 200-207.
[Ali 2009] Ali, M.M.; Agha, F.G.; El-Sammad, N.M.; Hassan, S.K. Modulation of anticancer drug-induced P-glycoprotein expression by naringin (2009), Z. Naturforsch. C, 64, 109-116.
[Aurade 2010] Aurade, R.M.; Jayalakshmi, S.K.; Sreeramulu, K. P-glycoprotein ATPase from the resistant pest, Helicoverpa armigera: purification, characterization and effect of various insecticides on its transport function (2010), Biochim. Biophys. Acta, 1798, 1135-1143.
[Patel 2009] Patel, K.J.; Tannock, I.F. The influence of P-glycoprotein expression and its inhibitors on the distribution of doxorubicin in breast tumors (2009), BMC Cancer, 9, 356.
[El-Readi 2010] El-Readi, M.Z.; Hamdan, D.; Farrag, N.; El-Shazly, A.; Wink, M. Inhibition of P-glycoprotein activity by limonin and other secondary metabolites from Citrus species in human colon and leukaemia cell lines (2010), Eur. J. Pharmacol., 626, 139-145.
[Sato 2009] Sato, T.; Kodan, A.; Kimura, Y.; Ueda, K.; Nakatsu, T.; Kato, H. Functional role of the linker region in purified human P-glycoprotein (2009), FEBS J., 276, 3504-3516.
[Zaja 2011] Zaja, R.; Loncar, J.; Popovic, M.; Smital, T. First characterization of fish P-glycoprotein (abcb1) substrate specificity using determinations of its ATPase activity and calcein-AM assay with PLHC-1/dox cell line (2011), Aquat. Toxicol., 103, 53-62.
[Nervi 2010] Nervi, P.; Li-Blatter, X.; Aanismaa, P.; Seelig, A. P-glycoprotein substrate transport assessed by comparing cellular and vesicular ATPase activity (2010), Biochim. Biophys. Acta, 1798, 515-525.
[Siarheyeva 2010] Siarheyeva, A.; Liu, R.; Sharom, F.J. Characterization of an asymmetric occluded state of P-glycoprotein with two bound nucleotides: implications for catalysis (2010), J. Biol. Chem., 285, 7575-7586.
[Golin 2015] Golin, J.; Ambudkar, S.V. The multidrug transporter Pdr5 on the 25th anniversary of its discovery: an important model for the study of asymmetric ABC transporters (2015), Biochem. J., 467, 353-363.
[Swartz 2014] Swartz, D.J.; Mok, L.; Botta, S.K.; Singh, A.; Altenberg, G.A.; Urbatsch, I.L. Directed evolution of P-glycoprotein cysteines reveals site-specific, non-conservative substitutions that preserve multidrug resistance (2014), Biosci. Rep., 34, e00116.
[Prasad 2015] Prasad, R.; Banerjee, A.; Khandelwal, N.K.; Dhamgaye, S. The ABCs of Candida albicans multidrug transporter Cdr1 (2015), Eukaryot. Cell, 14, 1154-1164.
[Zhang 2016] Zhang, Q.; Yang, W.; Song, H.; Wu, H.; Lu, Y.; He, J.; Zhao, D.; Chen, X. Tissue distribution and ontogeny of multidrug resistance protein 2, a phosphatidylcholine translocator, in rats (2016), Eur. J. Drug Metab. Pharmacokinet., 41, 87-91.
[Yang 2015] Yang, N.; Driessen, A.J. The saci_2123 gene of the hyperthermoacidophile Sulfolobus acidocaldarius encodes an ATP-binding cassette multidrug transporter (2015), Extremophiles, 19, 101-108.
[Cole 2014] Cole, S.P. Multidrug resistance protein 1 (MRP1, ABCC1), a multitasking ATP-binding cassette (ABC) transporter (2014), J. Biol. Chem., 289, 30880-30888.
[Ebert 2012] Ebert, S.P.; Wetzel, B.; Myette, R.L.; Conseil, G.; Cole, S.P.; Sawada, G.A.; Loo, T.W.; Bartlett, M.C.; Clarke, D.M.; Detty, M.R. Chalcogenopyrylium compounds as modulators of the ATP-binding cassette transporters P-glycoprotein (P-gp/ABCB1) and multidrug resistance protein 1 (MRP1/ABCC1) (2012), J. Med. Chem., 55, 4683-4699.
[Huerlimann 2016] Huerlimann, L.M.; Corradi, V.; Hohl, M.; Bloemberg, G.V.; Tieleman, D.P.; Seeger, M.A. The heterodimeric ABC transporter EfrCD mediates multidrug efflux in Enterococcus faecalis (2016), Antimicrob. Agents Chemother., 60, 5400-5411 .
[Rahman 2018] Rahman, S.J.; Kaur, P. Conformational changes in a multidrug resistance ABC transporter DrrAB Fluorescence-based approaches to study substrate binding (2018), Arch. Biochem. Biophys., 658, 31-45 .
[Revalde 2015] Revalde, J.; Li, Y.; Hawkins, B.; Rosengren, R.; Paxton, J. Heterocyclic cyclohexanone monocarbonyl analogs of curcumin can inhibit the activity of ATP-binding cassette transporters in cancer multidrug resistance (2015), Biochem. Pharmacol., 93, 305-317 .
[Horsey 2016] Horsey, A.J.; Cox, M.H.; Sarwat, S.; Kerr, I.D. The multidrug transporter ABCG2 still more questions than answers (2016), Biochem. Soc. Trans., 44, 824-830 .
[Clay 2015] Clay, A.T.; Lu, P.; Sharom, F.J. Interaction of the P-glycoprotein multidrug transporter with sterols (2015), Biochemistry, 54, 6586-6597 .
[Chen 2016] Chen, Z.; Shi, T.; Zhang, L.; Zhu, P.; Deng, M.; Huang, C.; Hu, T.; Jiang, L.; Li, J. Mammalian drug efflux transporters of the ATP binding cassette (ABC) family in multidrug resistance A review of the past decade (2016), Cancer Lett., 370, 153-164 .
[Johnson 2017] Johnson, Z.L.; Chen, J. Structural basis of substrate recognition by the multidrug resistance protein MRP1 (2017), Cell, 168, 1075-1085 .
[Johnson 2018] Johnson, Z.L.; Chen, J. ATP binding enables substrate release from multidrug resistance protein 1 (2018), Cell, 172, 81-89 .
[Murakami 2017] Murakami, M.; Ohnuma, S.; Fukuda, M.; Chufan, E.E.; Kudoh, K.; Kanehara, K.; Sugisawa, N.; Ishida, M.; Naitoh, T.; Shibata, H.; Iwabuchi, Y.; Ambudkar, S.V.; Unno, M. Synthetic analogs of curcumin modulate the function of multidrug resistance-linked ATP-binding cassette transporter ABCG2 (2017), Drug Metab. Dispos., 45, 1166-1177 .
[Beretta 2017] Beretta, G.L.; Cassinelli, G.; Pennati, M.; Zuco, V.; Gatti, L. Overcoming ABC transporter-mediated multidrug resistance The dual role of tyrosine kinase inhibitors as multitargeting agents (2017), Eur. J. Med. Chem., 142, 271-289 .
[Pan 2016] Pan, X.; Mei, H.; Qu, S.; Huang, S.; Sun, J.; Yang, L.; Chen, H. Prediction and characterization of P-glycoprotein substrates potentially bound to different sites by emerging chemical pattern and hierarchical cluster analysis (2016), Int. J. Pharm., 502, 61-69 .
[Esser 2017] Esser, L.; Zhou, F.; Pluchino, K.M.; Shiloach, J.; Ma, J.; Tang, W.K.; Gutierrez, C.; Zhang, A.; Shukla, S.; Madigan, J.P.; Zhou, T.; Kwong, P.D.; Ambudkar, S.V.; Gottesman, M.M.; Xia, D. Structures of the multidrug transporter P-glycoprotein reveal asymmetric ATP binding and the mechanism of polyspecificity (2017), J. Biol. Chem., 292, 446-461 .
[Shaheen 2017] Shaheen, A.; Iqbal, M.; Mirza, O.; Rahman, M. Structural biology meets drug resistance an overview on multidrug resistance transporters (2017), J. Indian Inst. Sci., 97, 165-175 .
[Enright 2018] Enright, E.F.; Govindarajan, K.; Darrer, R.; MacSharry, J.; Joyce, S.A.; Gahan, C.G.M. Gut microbiota-mediated bile acid transformations alter the cellular response to multidrug resistant transporter substrates in vitro focus on P-glycoprotein (2018), Mol. Pharm., 15, 5711-5727 .
[Taylor 2017] Taylor, N.M.I.; Manolaridis, I.; Jackson, S.M.; Kowal, J.; Stahlberg, H.; Locher, K.P. Structure of the human multidrug transporter ABCG2 (2017), Nature, 546, 504-509 .
[Dai 2017a] Dai, F.; Yoo, W.G.; Lee, J.Y.; Lu, Y.; Pak, J.H.; Sohn, W.M.; Hong, S.J. Multidrug resistance-associated protein 4 is a bile transporter of Clonorchis sinensis simulated by in silico docking (2017), Parasit. Vectors, 10, 578 .
[Tocchetti 2016] Tocchetti, G.N.; Rigalli, J.P.; Arana, M.R.; Villanueva, S.S.M.; Mottino, A.D. Modulation of expression and activity of intestinal multidrug resistance-associated protein 2 by xenobiotics (2016), Toxicol. Appl. Pharmacol., 303, 45-57 .
[Loo 2017] Loo, T.W.; Clarke, D.M. Thiol-reactive drug substrates of human P-glycoprotein label the same sites to activate ATPase activity in membranes or dodecyl maltoside detergent micelles (2017), Biochem. Biophys. Res. Commun., 488, 573-577 .